methylphosphate
Mus musculus, Comparative Toxicogenomics Database, MeSH C027265

Interactions in context:
- [1-Methyl-3-isobutylxanthine co-treated with butylbenzyl phthalate co-treated with INS protein] results in increased abundance of methylphosphate analog (PMID 26820058)
